Type: protein
Organism: Homo sapiens

Targets:
- [this protein] destabilizes SLC22A18 by polyubiquitination. PMID 16314844
- [this protein] destabilizes VAMP3 by ubiquitination at Lys77, Lys68, Lys66. PMID 23353890

Regulator: RNF167
Identifier: Q9H6Y7
Protein name: E3 ubiquitin-protein ligase RNF167